PSME2: innate immunity interactions
Curated in InnateDB. Organism: Homo sapiens.

- PSME2 interacts with IL7R (physical association). anti bait coimmunoprecipitation, CD4-positive helper T cell, PMID 20167604